USP9X-TRIM32 modulation of IQCB1 during G1-S (Human)
Organism: Homo sapiens
Type: Gene Ontology causal activity model
Gene products: BBS2, BBS5, IQCB1, TRIM32, USP9X

Activities:
1. protein-macromolecule adaptor activity, enabled by IQCB1 [direct assay: PMID 28498859]
   happens during: mitotic G1 phase [PMID 28498859]
   input: USP9X [PMID 28498859]
   occurs in: centrosome [PMID 28498859]
   part of: cytosolic ciliogenesis [PMID 28498859]
   provides input for step 2 (USP9X deubiquitinase activity) [direct assay: PMID 28498859]

2. deubiquitinase activity, enabled by USP9X [direct assay: PMID 28498859]
   happens during: mitotic G1 phase [PMID 28498859]
   input: IQCB1 [PMID 28498859]
   occurs in: centrosome [PMID 28498859]
   part of: cytosolic ciliogenesis [PMID 28498859]
   directly positively regulates (+) step 4 (IQCB1 BBSome binding) [direct assay: PMID 28498859]

3. ubiquitin protein ligase activity, enabled by TRIM32 [direct assay: PMID 31123703]
   happens during: mitotic G1 phase [PMID 28498859]
   input: IQCB1 [PMID 28498859]
   occurs in: centrosome [PMID 28498859]
   part of: negative regulation of cilium assembly [PMID 28498859]
   directly negatively regulates (-) step 4 (IQCB1 BBSome binding) [direct assay: PMID 31123703]

4. BBSome binding, enabled by IQCB1 [direct assay: PMID 25552655]
   input: BBS2 [PMID 25552655]; BBS5 [PMID 25552655]
   occurs in: centrosome [PMID 28498859]
   part of: cytosolic ciliogenesis [PMID 28498859]